RARB
Organism: Homo sapiens
Protein name: Retinoic acid receptor beta

Ligands in cell-cell communication lists:
1. 17-Epiestriol: listed by MetaLinksDB; metabolite binding; score 393
2. 17-Hydroxyprogesterone: listed by MetaLinksDB; metabolite binding; score 443
3. 17a-Ethynylestradiol: listed by MetaLinksDB; metabolite binding; score 230
4. 5b-Dihydrotestosterone: listed by MetaLinksDB; metabolite binding; score 212
5. 9-cis-Retinoic acid: listed by MetaLinksDB; metabolite activation; metabolite binding; score 984
6. Acitretin: listed by MetaLinksDB; metabolite binding; score 800; metabolite activation
7. Adapalene: listed by MetaLinksDB; metabolite binding; score 954; metabolite activation
8. Aldosterone: listed by MetaLinksDB; metabolite binding; score 358
9. Androstanedione: listed by MetaLinksDB; metabolite binding; score 290
10. Androstenedione: listed by MetaLinksDB; metabolite binding; score 284
11. Androstenol: listed by MetaLinksDB; metabolite binding; score 577
12. Bexarotene: listed by MetaLinksDB; metabolite binding; score 641
13. Budesonide: listed by MetaLinksDB; metabolite binding; score 322
14. Calcitriol: listed by MetaLinksDB; metabolite binding; score 900; metabolite activation
15. Cholic acid: listed by MetaLinksDB; metabolite binding; score 388
16. Citric acid: listed by MetaLinksDB; metabolite binding; score 800
17. Crustecdysone: listed by MetaLinksDB; metabolite binding; score 334
18. Danazol: listed by MetaLinksDB; metabolite binding; score 347
19. Desoximetasone: listed by MetaLinksDB; metabolite binding; score 389
20. Dexamethasone: listed by MetaLinksDB; metabolite binding; score 300
21. Dihydrotestosterone: listed by MetaLinksDB; metabolite binding; score 436
22. Epitestosterone: listed by MetaLinksDB; metabolite binding; score 291
23. Estradiol: listed by MetaLinksDB; metabolite binding; score 472
24. Ethynodiol Diacetate: listed by MetaLinksDB; metabolite binding; score 351
25. Flunisolide: listed by MetaLinksDB; metabolite binding; score 294
26. Fluocinonide: listed by MetaLinksDB; metabolite binding; score 437
27. Fluorometholone: listed by MetaLinksDB; metabolite binding; score 249
28. Flurandrenolide: listed by MetaLinksDB; metabolite binding; score 346
29. Fluticasone propionate: listed by MetaLinksDB; metabolite binding; score 385
30. Isoursodeoxycholic acid: listed by MetaLinksDB; metabolite binding; score 393
31. Liothyronine: listed by MetaLinksDB; metabolite binding; score 335
32. Lithocholic acid: listed by MetaLinksDB; metabolite binding; score 518
33. Methyltestosterone: listed by MetaLinksDB; metabolite binding; score 352
34. Mifepristone: listed by MetaLinksDB; metabolite binding; score 509
35. Nandrolone: listed by MetaLinksDB; metabolite binding; score 363
36. Norethindrone: listed by MetaLinksDB; metabolite binding; score 446
37. Oleic acid: listed by MetaLinksDB; metabolite binding; score 388
38. PA(16:0/16:0): listed by MetaLinksDB; metabolite binding; score 484
39. Prednisolone: listed by MetaLinksDB; metabolite binding; score 306
40. Progesterone: listed by MetaLinksDB; metabolite binding; score 441
41. Retinal: listed by MEBOCOST; metabolite nuclear receptor
42. Spironolactone: listed by MetaLinksDB; metabolite binding; score 227
43. Stanozolol: listed by MetaLinksDB; metabolite binding; score 301
44. Tazarotene: listed by MetaLinksDB; metabolite binding; score 990; metabolite activation
45. Testosterone: listed by MetaLinksDB; metabolite binding; score 369
46. Testosterone Propionate: listed by MetaLinksDB; metabolite binding; score 310
47. Vitamin A: listed by MEBOCOST; metabolite nuclear receptor
48. all-trans-Retinoic acid: listed by MetaLinksDB; metabolite activation; metabolite binding; score 998
49. beta-Carotene: listed by MEBOCOST; metabolite nuclear receptor